Curated chemical-gene interactions, Comparative Toxicogenomics Database
Organism: organism not stated

The compound affects the activity of protein:
- CDK1, CDK2, CDK4 (PMID 17211896)

Compound: N-((5-(3-(4,6-difluoro-1H-benzimidazol-2-yl)-1H-indazol-5-yl)-4-methylpyridin-3-yl)methyl)ethanamine (MeSH C533671)
